Regulon: Zur regulon
Species: Burkholderia phymatum STM815
Database: RegPrecise 3
Biological process: Zinc homeostasis
Effector: Zinc ion, (Zn2+)
Regulator family: FUR
Regulator locus tag: Bphy_0488
Regulog: Zur - Burkholderia
Regulator type: Transcription factor
Regulation mode: repressor
Size: 4 genes in 1 operons
Method: comparative genomics reconstruction; positions are relative to the first gene's start codon

Regulated operons:
- zur-znuA-znuC-znuB. Site: TTCGAGATACGTTATATCATTGC at -59 (score 6). Genes: zur (Bphy_0488): Zinc uptake regulation protein Zur; znuA (Bphy_0487): Zinc ABC transporter, periplasmic-binding protein ZnuA; znuC (Bphy_0486): Zinc ABC transporter, ATP-binding protein ZnuC; znuB (Bphy_0485): Zinc ABC transporter, inner membrane permease protein ZnuB.
